MNXR204169: reaction in the MetaNetX namespace

Reaction: 1-octadec-11-enoyl-sn-glycerol 3-phosphate + cis-octadec-11-enoyl-[acyl-carrier protein] (n-C18:1) = acyl carrier protein + 1,2-dioctadec-11-enoyl-sn-glycerol 3-phosphate
Not balanced or not checked.

The same reaction in each source database:
- VMH AGPAT181: 1-octadec-11-enoyl-sn-glycerol 3-phosphate + cis-octadec-11-enoyl-[acyl-carrier protein] (n-C18:1) => acyl carrier protein + 1,2-dioctadec-11-enoyl-sn-glycerol 3-phosphate
